Spint1 (MGI:MGI:1338033)
Organism: Mus musculus
Type: Gene Ontology causal activity model

Annotated activities:
- Spint1 acts causally upstream of or within neural tube closure [genetic interaction: PMID 19592578]
- Spint1 acts causally upstream of or within branching involved in labyrinthine layer morphogenesis [mutant phenotype: PMID 17174946]
- Spint1 acts causally upstream of or within embryonic placenta development (results in development of placenta) [mutant phenotype: PMID 15964823]
- Spint1 acts causally upstream of or within extracellular matrix organization (occurs in extraembryonic component) [mutant phenotype: PMID 17174946]
- Spint1 acts causally upstream of or within embryonic placenta development (results in development of extraembryonic component) [mutant phenotype: PMID 15964823]
- Spint1 acts causally upstream of or within placenta blood vessel development (results in development of extraembryonic component) [mutant phenotype: PMID 17174946]
- Spint1 acts causally upstream of or within symbiont entry into host cell [sequence orthology: PMID 29976755]
- Spint1 has serine-type endopeptidase inhibitor activity [sequence orthology: PMID 29976755]
Other statements:
- Spint1 (located in plasma membrane (part of placental villous trophoblast)) [direct assay: PMID 25758223]